Curated chemical-gene interactions, Comparative Toxicogenomics Database
Organism: organism not stated

Interactions in context:
- the compound binds to and results in decreased activity of OPRK1 protein (PMID 20232057)

Compound: 17,17'-bis(cyclopropylmethyl)-6,6',7,7'-tetrahydro-4,5-4',5'-diepoxy-6,6'-(benzylimino)(7,7'-bimorphinan)-3,3',14,14'-tetrol (MeSH C499148)
